Pathway figure: Effect of optimized new Shengmai powder on exercise tolerance in rats with heart failure by regulating the ubiquitin-proteasome signaling pathway
Paper: Effect of optimized new Shengmai powder on exercise tolerance in rats with heart failure by regulating the ubiquitin-proteasome signaling pathway. Shuai Wang, et al. Front Cardiovasc Med. 2023;10:1168341. PMC10242132, F11

Caption: Ubiquitin-proteasome signaling pathway.
